CBSS-83332.1.peg.1531 (SEED subsystem)

Functional roles, each with the reactions it catalyses.

Long-chain-fatty-acid--CoA ligase (EC 6.2.1.3)
  ATP + CoA + Palmitate <=> PPi + AMP + Palmitoyl-CoA (rxn00947)
  ATP + CoA + Acetoacetate <=> PPi + AMP + Acetoacetyl-CoA (rxn00988)
  ATP + CoA + H+ + fa1 <=> PPi + AMP + fa1coa (rxn05247)
  ATP + CoA + H+ + fa4 <=> PPi + AMP + fa4coa (rxn05248)
  ATP + CoA + H+ + fa3 <=> PPi + AMP + fa3coa (rxn05249)
  ATP + CoA + H+ + fa6 <=> PPi + AMP + fa6coa (rxn05250)
  ATP + CoA + H+ + fa12 <=> PPi + AMP + fa12coa (rxn05251)
  ATP + CoA + H+ + fa11 <=> PPi + AMP + fa11coa (rxn05252)
  ATP + CoA + Myristic acid <=> PPi + AMP + Myristoyl-CoA (rxn05736)
  ATP + CoA + H+ + octadecenoate <=> PPi + AMP + Octadecenoyl-CoA (rxn09448)
  ATP + CoA + ocdca <=> PPi + AMP + strcoa (rxn09449)
  ATP + CoA + H+ + hexadecenoate <=> PPi + AMP + Hexadecenoyl-CoA (rxn09450)
Isoleucyl-tRNA synthetase (EC 6.1.1.5)
  (nothing) <=> Protein biosynthesis (rxn13782)

Class: Clustering-based subsystems > Mycocerosic acid and related Polyketides biosynthesis clusters